MNXR195187: laccase

Reaction: Oxidized reactive black 5 (MNXM1099638) + 2 H2O (WATER) = Cu(2+) (MNXM731166) + O2 (MNXM735438) + Reactive black 5 (MNXM819667)
Not balanced or not checked.
Compounds:
- Oxidized reactive black 5 (MNXM1099638; sabiorkM:30014)
- H2O (WATER; mnx:WATER), H2O, charge 0, SMILES [H]O[H]
- Cu(2+) (MNXM731166; chebi:29036), Cu, charge 2, SMILES [Cu+2]
- O2 (MNXM735438; chebi:15379), O2, charge 0, SMILES O=O
- Reactive black 5 (MNXM819667; sabiorkM:30015), C26H21N5Na4O19S6, charge 0, SMILES NC1=C2C(=O)/C(=N\NC3=CC=C(S(=O)(=O)CCOS(=O)(=O)[O-])C=C3)C(S(=O)(=O)[O-])=CC2=CC(S(=O)(=O)[O-])=C1/N=N/C1=CC=C(S(=O)(=O)CCOS(=O)(=O)[O-])C=C1.[Na+].[Na+].[Na+].[Na+]
EC numbers: 1.10.3.2 (laccase)

The same reaction in each source database:
- SABIO-RK 15803: Cu2+ + O2 + Reactive black 5 = 2 H2O + Oxidized reactive black 5
